Cd40 (MGI:MGI:88336)
Organism: Mus musculus
Type: Gene Ontology causal activity model

Annotated activities:
- Cd40 acts causally upstream of or within defense response to virus [PMID 17277142]
- Cd40 acts causally upstream of or within immune response-regulating cell surface receptor signaling pathway (occurs in myeloid dendritic cell) [PMID 15240714]
- Cd40 acts causally upstream of or within positive regulation of isotype switching to IgG isotypes [PMID 12882831]
- Cd40 acts causally upstream of or within regulation of immune response [PMID 12882831]
- Cd40 acts causally upstream of or within positive regulation of B cell proliferation [PMID 11894097, PMID 14607964, PMID 15963492]
- Cd40 acts causally upstream of or within phosphatidylinositol 3-kinase/protein kinase B signal transduction (occurs in B-1 B cell) [PMID 16546095]
- Cd40 acts causally upstream of or within regulation of immunoglobulin production [PMID 12958312]
- Cd40 acts causally upstream of or within B cell activation [PMID 16546095]
- Cd40 acts causally upstream of or within positive regulation of interleukin-12 production [PMID 15240714]
- Cd40 acts causally upstream of or within defense response to protozoan [PMID 19047410]
Other statements:
- Cd40 (located in cell surface) [PMID 20685650]
- Cd40 (located in external side of plasma membrane (part of B cell)) [PMID 8566034]
- Cd40 (located in external side of plasma membrane (part of myeloid dendritic cell)) [PMID 14560001]
- Cd40 (located in external side of plasma membrane) [PMID 18684012]
- Cd40 (located in intracellular membrane-bounded organelle) [PMID 16708399]